A biochemical reaction

Equation
L-Olivosyl-oleandolide + S-Adenosyl-L-methionine <=> L-Oleandrosyl-oleandolide + S-Adenosyl-L-homocysteine

Compounds
  S-Adenosyl-L-methionine (C00019, C15H22N6O5S)
  S-Adenosyl-L-homocysteine (C00021, C14H20N6O5S)
  L-Olivosyl-oleandolide (C11991, C26H44O10)
  L-Oleandrosyl-oleandolide (C11992, C27H46O10)

Substrate-product pairs
  S-Adenosyl-L-methionine / S-Adenosyl-L-homocysteine (RC00003)
  L-Olivosyl-oleandolide / L-Oleandrosyl-oleandolide (RC00466)

Pathways
  Biosynthesis of 12-, 14- and 16-membered macrolides (map00522)
  Metabolic pathways (map01100)
  Biosynthesis of secondary metabolites (map01110)

Modules
  Oleandomycin biosynthesis, malonyl-CoA + methylmalonyl-CoA => 8,8a-deoxyoleandolide => oleandomycin (M00775)

Name of this reaction: S-adenosyl-L-methionine:L-olivosyl-oleandolide B 3-O-methyltransferase
KEGG reaction R06456

Enzymes
  L-olivosyl-oleandolide 3-O-methyltransferase (EC 2.1.1.239)

Orthologs
  L-olivosyl-oleandolide 3-O-methyltransferase (oleY, K13320)

Cross-references
  RHEA: 31626
